A KEGG ortholog group

Functional classification
* KEGG Orthology (KO) > Not Included in Pathway or Brite > Unclassified: metabolism > Enzymes with EC numbers
* Enzymes > 3. Hydrolases > 3.2  Glycosylases > 3.2.1  Glycosidases, i.e. enzymes that hydrolyse O- and S-glycosyl compounds > 3.2.1.179  gellan tetrasaccharide unsaturated glucuronosyl hydrolase

The ortholog described above: gellan tetrasaccharide unsaturated glucuronyl hydrolase
KEGG ortholog K20831
Symbol: ugl
EC: 3.2.1.179

Cross-references
* CAZy: GH88

References
* Hashimoto W et al. Unsaturated glucuronyl hydrolase of Bacillus sp. GL1: novel enzyme prerequisite for metabolism of unsaturated oligosaccharides produced by polysaccharide lyases. Arch Biochem Biophys 368:367-74 (1999) PMID:10441389
